Wortmannin
organism not stated, Comparative Toxicogenomics Database, MeSH D000077191

Wortmannin results in decreased susceptibility to protein:
- EGF (PMID 23064031)
- IGF1 (PMID 18398872)
- IL1B (PMID 22936809)
- LEP (PMID 17993459)

Wortmannin results in decreased activity of protein:
- ATM, ATR (PMID 22119920)
- AKT1 (PMID 21617849)

Wortmannin affects the expression of protein:
- NFE2L2 (PMID 31299238)
- OLR1 (PMID 19150883)

Interactions in context:
- Wortmannin inhibits the reaction [IL1B protein results in increased cleavage of CASP3 protein] (PMID 22936809)
- naphtho(1,2-b)furan-4,5-dione inhibits the reaction [Wortmannin inhibits the reaction [EGF protein results in increased activity of MMP9 protein]] (PMID 23064031)
- naphtho(1,2-b)furan-4,5-dione inhibits the reaction [Wortmannin inhibits the reaction [EGF protein results in increased expression of MMP9 protein]] (PMID 23064031)
- Wortmannin inhibits the reaction [EGF protein results in increased activity of MMP9 protein] (PMID 23064031)
- Wortmannin inhibits the reaction [EGF protein results in increased expression of MMP9 protein] (PMID 23064031)
- Wortmannin inhibits the reaction [Cadmium Chloride results in increased phosphorylation of EIF4EBP1 protein] (PMID 21195169)
- Wortmannin inhibits the reaction [[FGF2 protein binds to and results in increased activity of FGFR4 protein] which results in increased phosphorylation of MAPK1 protein] (PMID 11336793)
- [Wortmannin co-treated with IL1B protein] promotes the reaction [SIRT1 protein binds to SCX protein] (PMID 22936809)
- Wortmannin inhibits the reaction [IL1B protein results in decreased expression of SIRT1 protein] (PMID 22936809)
- Wortmannin inhibits the reaction [IL1B protein results in increased expression of MMP13 protein] (PMID 22936809)
- Wortmannin inhibits the reaction [IL1B protein results in increased expression of MMP1 protein] (PMID 22936809)
- Wortmannin inhibits the reaction [IL1B protein results in increased expression of MMP9 protein] (PMID 22936809)
- Wortmannin inhibits the reaction [IL1B protein results in increased expression of PTGS2 protein] (PMID 22936809)
- Wortmannin inhibits the reaction [IL1B protein results in increased phosphorylation of and results in increased activity of RELA protein] (PMID 22936809)
- Wortmannin inhibits the reaction [IL1B protein results in increased phosphorylation of SRC protein] (PMID 22936809)
- Wortmannin inhibits the reaction [INS protein results in decreased expression of PCK1 mRNA] (PMID 10446394)
- Wortmannin inhibits the reaction [INS protein results in increased uptake of Deoxyglucose] (PMID 11334413)
- Wortmannin inhibits the reaction [rutamarin promotes the reaction [INS protein affects the localization of SLC2A4 protein]] (PMID 22384078)
- Wortmannin inhibits the reaction [Chalcone analog results in increased expression of NFE2L2 protein] (PMID 31299238)
- Wortmannin inhibits the reaction [sulforaphane results in increased expression of NFE2L2 protein] (PMID 31299238)
- Wortmannin inhibits the reaction [Chalcone analog results in increased expression of NQO1 protein] (PMID 31299238)
- Wortmannin inhibits the reaction [Glucose results in increased expression of PTGS2 protein] (PMID 15213311)
- Wortmannin inhibits the reaction [Zinc affects the localization of RBPJ protein] (PMID 17513037)
- Wortmannin inhibits the reaction [Hydrogen Peroxide results in increased phosphorylation of and results in increased activity of RPS6KB1 protein] (PMID 11861821)
- Wortmannin inhibits the reaction [Lipopolysaccharides results in increased expression of SESN2 protein] (PMID 25637945)
- Wortmannin inhibits the reaction [rutamarin affects the localization of SLC2A4 protein] (PMID 22384078)
- Wortmannin inhibits the reaction [3-(2-hydroxy-4-(1,1-dimethylheptyl)phenyl)-4-(3-hydroxypropyl)cyclohexanol results in increased expression of TH mRNA] (PMID 18950629)

Effects on cell and tissue processes:
- Wortmannin inhibits the reaction [Carbachol results in decreased apoptotic process], in Oligodendroglia (PMID 16439036)
- Wortmannin inhibits the reaction [CAT protein inhibits the reaction [Norepinephrine results in increased apoptotic process]], in PC12 Cells (PMID 16338971)
- Wortmannin inhibits the reaction [EDN1 protein inhibits the reaction [8-bromocyclic GMP results in increased apoptotic process]], in Myocytes, Cardiac, Cells, Cultured (PMID 11028503)
- Wortmannin inhibits the reaction [NGF protein inhibits the reaction [Norepinephrine results in increased apoptotic process]], in PC12 Cells (PMID 16338971)
- Wortmannin results in increased cell death, in Endothelial Cells, Stem Cells, Cells, Cultured (PMID 16796720)
- Wortmannin affects negative regulation of phosphatidylinositol 3-kinase activity (PMID 22936809, 23673518, 24333868)
- Wortmannin inhibits the reaction [Hydrogen Peroxide results in increased positive regulation of cell size], in Myocytes, Cardiac, Cells, Cultured (PMID 11861821)
- Wortmannin inhibits the reaction [IL1B protein affects positive regulation of phosphatidylinositol 3-kinase activity], in Tendons, Cells, Cultured (PMID 22936809)
- Wortmannin inhibits the reaction [Hydrogen Peroxide results in increased regulation of cell size], in Myocytes, Cardiac, Cells, Cultured (PMID 11861821)
